MNXR145307: indolepyruvate ferredoxin oxidoreductase (hydroxyphenylpyvurate)

Reaction: CO2 + 4-hydroxyphenylacetyl-CoA + 2 Ferredoxin (reduced) 2[4Fe-4S] = 3-(4-hydroxyphenyl)pyruvate + CoA + 2 Ferredoxin (oxidized) 2[4Fe-4S]
Not balanced or not checked.

The same reaction in each source database:
- ModelSEED rxn10563 (indolepyruvate ferredoxin oxidoreductase (hydroxyphenylpyvurate); IOR3): CoA + p-hydroxyphenylpyruvate + 2 ferredoxin (oxidized) 2[4Fe-4S] = CO2 + H+ + 4-Hydroxyphenylacetyl-CoA + 2 ferredoxin (reduced) 2[4Fe-4S]
